L-lysine biosynthesis via DAP pathway in Shewanella violacea (strain JCM 10179 / CIP 106290 / LMG 19151 / DSS12)

Class: Amino-acid biosynthesis

Sub-pathway: (S)-tetrahydrodipicolinate from L-aspartate
Step 2 of 4: Aspartate-semialdehyde dehydrogenase, gene asd (SVI_2879), UniProt Q56734, EC 1.2.1.11
  L-aspartate 4-semialdehyde + phosphate + NADP(+) = 4-phospho-L-aspartate + NADPH + H(+) [RHEA:24284]
  Evidence for the pathway: by sequence model
